A KEGG ortholog group

## Diseases
- Catecholaminergic polymorphic ventricular tachycardia (H01019)

## Functional classification
- KEGG Orthology (KO) > Not Included in Pathway or Brite > Unclassified: metabolism > Enzymes with EC numbers

The ortholog described above: trans-2,3-enoyl-CoA reductase-like
KEGG ortholog K24219
Symbol: TECRL
EC: 1.3.1.-

## Genes in model organisms
- Homo sapiens (human): TECRL
- Mus musculus (house mouse): Tecrl
- Rattus norvegicus (rat): Tecrl

## References
- Devalla HD et al. TECRL, a new life-threatening inherited arrhythmia gene associated with overlapping clinical features of both LQTS and CPVT. EMBO Mol Med 8:1390-1408 (2016) doi:10.15252/emmm.201505719
